Relations of Homo sapiens GEMIN8 in Comparative Toxicogenomics Database, through Pathway Commons
Pathway Commons computed the links between genes from records about chemicals. Many just mean that two genes share a chemical or a treatment in the cited papers.

GEMIN8 has its expression controlled by INS [PMID 28628672]; NOG [PMID 27188386].
GEMIN8 is affected by 17beta-hydroxy-5alpha-androstan-3-one [PMID 29581250]; 3-isobutyl-1-methyl-7H-xanthine [PMID 28628672]; 4,4'-sulfonyldiphenol [PMID 28628672]; 5-aza-2'-deoxycytidine [PMID 23300844]; FR900359 [PMID 37730182]; aflatoxin B1 [PMID 27153756]; aristolochic acid A [PMID 33212167]; bisphenol A [PMID 28628672, 31601247]; caffeine [PMID 35688186]; cisplatin [PMID 23300844, 27392435]; dexamethasone [PMID 28628672]; dorsomorphin [PMID 27188386]; doxorubicin [PMID 29803840]; fulvestrant [PMID 31601247]; indometacin [PMID 28628672]; methyl methanesulfonate [PMID 23649840]; methylarsonous acid [PMID 24625837]; methylmercury chloride [PMID 28001369]; p-chloromercuribenzoic acid [PMID 27188386]; phenylmercury acetate [PMID 26272509, 27188386]; valproic acid [PMID 23179753, 28001369].